SH3RF1
Type: protein
Organism: Homo sapiens
Identifier: Q7Z6J0
Protein name: E3 ubiquitin-protein ligase SH3RF1

Curated causal relations that act on it:
- Ub:E2 (complex: E2 conjugating enzyme, Ubiquitin) up-regulates the activity of SH3RF1 by ubiquitination.
  Evidence (PMID 34199813; Homo sapiens): The ubiquitination process is mediated sequentially by three classes of enzymes consisting of a Ub-activating enzyme E1, a Ub-conjugating enzyme E2, and a Ub ligase E3. Ub is first activated by E1 in an adenosine 5′-triphosphate (ATP)-dependent manner t
- AKT (protein family: AKT1, AKT2, AKT3) down-regulates SH3RF1 by phosphorylation at Ser304 (KNTKKRHsFTSLTMA).
  Evidence (PMID 17535800; Homo sapiens): We report here that posh is a direct substrate for phosphorylation by akt in vivo and in vitro, and we identify a major site of akt phosphorylation as serine 304 of posh, which lies within the rac-binding domain. We further show that phosphorylation of posh results in a decreased ability to bind activated rac, as does phosphomimetic s304d and s304e mutation of posh.
- AKT1 (RAC-alpha serine/threonine-protein kinase) down-regulates SH3RF1 by phosphorylation at Ser304 (KNTKKRHsFTSLTMA).
  Evidence (PMID 17535800; Homo sapiens): We report here that posh is a direct substrate for phosphorylation by akt in vivo and in vitro, and we identify a major site of akt phosphorylation as serine 304 of posh, which lies within the rac-binding domain. We further show that phosphorylation of posh results in a decreased ability to bind activated rac, as does phosphomimetic s304d and s304e mutation of posh.
- AKT2 (RAC-beta serine/threonine-protein kinase) down-regulates SH3RF1 by phosphorylation at Ser304 (KNTKKRHsFTSLTMA).
  Evidence (PMID 17535800; Homo sapiens): Overexpression of posh induces apoptosis in a variety of cell types, but apoptosis can be prevented by co-expressing the pro-survival protein kinase akt. We report here that posh is a direct substrate for phosphorylation by akt in vivo and in vitro, and we identify a major site of akt phosphorylation as serine 304 of posh, which lies within the rac-binding domain. We further show that phosphorylation of posh results in a decreased ability to bind activated rac